MNXR207182: reaction in the MetaNetX namespace

Reaction: glycoursodeoxycholate [side 1] + 2 Na(+) [side 1] = glycoursodeoxycholate [side 2] + 2 Na(+) [side 2]
Mass and charge balanced. Transport between compartments.
Compounds:
- glycoursodeoxycholate (MNXM1560466; vmhM:HC02196), C26H43NO5, charge 0, SMILES C[C@H](CCC(O)=NCC(=O)O)[C@H]1CC[C@H]2C3[C@@H](O)C[C@@H]4C[C@H](O)CCC4(C)[C@H]3CCC12C
- Na(+) (MNXM27; chebi:29101), Na, charge 1, SMILES [Na+]

The same reaction in each source database:
- VMH r1502: 2 Sodium [extracellular] + glycoursodeoxycholate [extracellular] => 2 Sodium [cytosol] + glycoursodeoxycholate [cytosol]
